Organism: Homo sapiens
Location: Cell membrane; Multi-pass membrane protein; Multi-pass membrane protein; Cell junction; synapse; postsynaptic cell membrane
General function: Involved in ion transport
Specific function: GABA, the major inhibitory neurotransmitter in the vertebrate brain, mediates neuronal inhibition by binding to the GABA/benzodiazepine receptor and opening an integral chloride channel
Domains: Neur_chan_LBD (PF02931), Neur_chan_memb (PF02932)

Associated metabolites:
Chloride ion; gamma-Aminobutyric acid; Lorazepam (PMID 20138190, 11752090, 18384456); Ethchlorvynol (PMID 17139284, 17016423); Temazepam (PMID 18384456, 20138190); Butabarbital (PMID 10209232); Butalbital (PMID 10209232); Talbutal (PMID 10209232); Pentobarbital (PMID 10209232); Clobazam (PMID 11752090, 18384456); Meprobamate (PMID 9067327, 19244096); Alpha-hydroxyalprazolam (PMID 18384456); Secobarbital (PMID 10209232); Metharbital (PMID 10209232); Chlordiazepoxide (PMID 11752090, 18384456); Thiopental (PMID 10209232); Clorazepate (PMID 11752090, 18384456); Midazolam (PMID 11752090, 18384456); Flurazepam (PMID 11752090, 18384456); Primidone (PMID 10209232); Oxazepam (PMID 11752090, 18384456); Methylphenobarbital (PMID 10209232, 21194017); Triazolam (PMID 11752090, 18384456); Clonazepam (PMID 11752090, 18384456); Amobarbital (PMID 10209232); Aprobarbital (PMID 10209232); Butethal (PMID 10209232); Heptabarbital (PMID 10209232); 3'-Hydroxyhexobarbital (PMID 10209232); Flunitrazepam (PMID 17139284, 17016423, 20858465, 20638393, 17976880); Bromazepam (PMID 18384456); Nitrazepam (PMID 11752090, 18384456); Ethanol (PMID 17591544, 12921221); Benzodiazepine

Gene Ontology:
Component: cell part; postsynaptic membrane; membrane; membrane part; intrinsic to membrane; integral to membrane
Function: molecular transducer activity; gaba-a receptor activity; gaba receptor activity; extracellular ligand-gated ion channel activity; ligand-gated ion channel activity; ion channel activity; ion transmembrane transporter activity; substrate-specific transmembrane transporter activity; transmembrane transporter activity; transmembrane receptor activity; receptor activity; transporter activity; signal transducer activity
Process: g-protein coupled receptor protein signaling pathway; ion transport; anion transport; inorganic anion transport; cell surface receptor linked signaling pathway; signaling pathway; signaling; transport; establishment of localization; gamma-aminobutyric acid signaling pathway; chloride transport

References:
PMID 14702039, PMID 15815621, PMID 15489334, PMID 16959974, PMID 17693683, PMID 8719416, PMID 7607683

Protein: Gamma-aminobutyric acid receptor subunit alpha-4 (gene GABRA4, UniProt P48169, HMDBP08201, locus 4p12); also called GABA(A) receptor subunit alpha-4